Organism: Histoplasma mississippiense (Darling's disease fungus)

Member: NADH-cytochrome b5 reductase 1, gene CBR1, UniProt A6R2K7, EC 1.6.2.2
  2 Fe(III)-[cytochrome b5] + NADH = 2 Fe(II)-[cytochrome b5] + NAD(+) + H(+) [RHEA:46680]
  2 Fe(3+)-[Dph3] + NADH => 2 Fe(2+)-[Dph3] + NAD(+) + H(+) [RHEA:71231]
  Cofactors: FAD
  Location: Mitochondrion outer membrane; Single-pass membrane protein
  Evidence for the pathway: by similarity

Pathway: peptidyl-diphthamide biosynthesis (protein modification) in Histoplasma mississippiense (Darling's disease fungus).
